Organism: Pseudomonas aeruginosa PAO1
Location: Unknown
General function: phenazine biosynthetic process, metabolic process
Specific function: polyribonucleotide nucleotidyltransferase activity, isochorismatase activity, catalytic activity

Reactions
2-amino-4-deoxyisochorismate => 2,3-dihydro-3-hydroxyanthranilate + pyruvate

Gene Ontology
Function: polyribonucleotide nucleotidyltransferase activity; isochorismatase activity; catalytic activity
Process: phenazine biosynthetic process; metabolic process

Protein: phenazine biosynthesis protein PhzD (phzD1, PA4213)